The Alpha-Aminoisobutyrate Oligomeric Nanopore (AibNP) Family (TC 1.D.56)

Transporter Classification Database family. Class 1: Channels/Pores; subclass 1.D: Non-Ribosomally Synthesized Channels.

An iterative synthesis of α-aminoisobutyric acid (Aib) oligomers was used to create a library of homologous rigid-rod 310-helical foldamers, which have incrementally increasing lengths and functionalizable N- and C-termini (Jones et al. 2016). This library was used to probe the inter-relationship of foldamer length, self- association strength, and ionophoric ability. Although foldamer self- association in nonpolar chloroform increased with length, with an approximately 14-fold increase in dimerization constant from Aib6 to Aib11, ionophoric activity in bilayers showed a stronger length dependence, with the observed rate constant for Aib11 approximately 70-fold greater than that of Aib6. The strongest ionophoric activity was observed for foldamers with >10 Aib residues, which have end-to-end distances greater than the hydrophobic width of the bilayers used ( approximately 2.8 nm); X-ray crystallography showed that Aib11 is 2.93 nm long. These studies suggest that being long enough to span the membrane is more important for good ionophoric activity than strong self- association in the bilayer. Planar bilayer conductance measurements showed that Aib11 and Aib13, but not Aib7, could form pores (Jones et al. 2016). This pore-forming behavior provides evidence that Aibm (m >/= 10) building blocks can span bilayers. The use of cell-penetrating peptide foldamers as drug-delivery tools has been reviewed (Oba 2019).